Pathway figure: NfKBin: a machine learning based method for screening TNFA induced NFKB inhibitors
Paper: NfκBin: a machine learning based method for screening TNF-α induced NF-κB inhibitors. Shipra Jain, et al. Front Bioinform. 2025;5(NA). PMC12310657, F1
Automatic matches of the figure's words to Homo sapiens gene names (unchecked): CD40, BCR, LTBR, RELA, RELB

Caption: Schematic representation of canonical and non-canonical signaling pathway for activation of Nf-κB
